Text mining of the figure suggests these Homo sapiens genes: MAPK13, MAPK14, ETF1, MAP2K4, MAPK12, MAPK10, MAPK11, KLK15, SLC11A1, SLC31A1, MAPK1, MAPK9, MAPK8, MAP2K7, MAP2K6, MAPK3, MAP2K3, MAP2K5

Caption: Update schematic diagram of the ET signaling pathway. ET is perceived by a family of receptors which are bound to ER membrane. The possibility exists that these EtRs constitute a cluster and act cooperatively and are regulated by RTE, a regulator of ETR1 function and negative regulator of ET signaling. Downstream EtR is: (A) CTR1 (MAPKKK) which is proposed to be activated by mean a physical interaction with EtR (+air) and inhibited (+ET), (B) MAPK module, and (C) several positive regulators of ET signaling (EIN2, EIN5, EIN6 and the transcription factors EIN3/EIL)., In absence of ET, EIN3 levels are reduced by proteasome-mediated degradation(Ub/26S) involving EBF1/EBF2 (E3 complex); whereas the presence of ET prevent EIN3 degradation.,, All components of this pathway (EtR → → → EIN3/EIL) exclusively respond to ET. EREBP, ET response element binding protein; PERE, primary ET response element; T F, transcription factor.
Paper: How Ethylene Works in the Reproductive Organs of Higher Plants. Francisco De la Torre, et al. Plant Signal Behav. 2006 Sep-Oct;1(5):231-242. PMC2634124, Figure 2
Pathway figure: Update schematic diagram of the ET signaling pathway
